Relations of Homo sapiens RAVER2 in Comparative Toxicogenomics Database, through Pathway Commons
This database curates links between chemicals and genes. Its gene-to-gene pairs are inferred by rule, often only because both genes are linked to the same chemical, so the cited papers may not show a direct effect.

RAVER2 has its expression controlled by NOG [PMID 27188386].
RAVER2 has its state changed by OGA.
RAVER2 is affected by 2,3,7,8-tetrachlorodibenzodioxine [PMID 20106945, 21632981]; Copper [PMID 20971185]; Dasatinib [PMID 20579391]; N(alpha)-methyl-L-tryptophan [PMID 31054353]; acrolein [PMID 32699268]; all-trans-retinoic acid [PMID 33167477]; alpha-pinene [PMID 32699268]; aristolochic acid A [PMID 33212167]; benzo[a]pyrene [PMID 21569818, 22316170]; benzo[a]pyrene diol epoxide I [PMID 26238291]; bisphenol A [PMID 31601247]; butanal [PMID 26079696]; cyclosporin A [PMID 20106945, 25562108]; dorsomorphin [PMID 27188386]; doxorubicin [PMID 29803840]; enzyme inhibitor [PMID 23301498]; fulvestrant [PMID 31601247]; gallic acid [PMID 34408198]; methylmercury chloride [PMID 28001369]; nickel sulfate [PMID 22714537]; ozone [PMID 32699268]; potassium chromate [PMID 22714537]; quercetin [PMID 21632981]; ribonucleotide; sodium arsenite [PMID 22714537].
RAVER2 is affected by sunitinib [PMID 31533062]; trichostatin A [PMID 26272509, 27188386]; valproic acid [PMID 23179753, 25979313, 27188386, 28001369]; volatile organic compound [PMID 32699268].